Signed pathway graph from NCI-PID. Organism: Homo sapiens.

- GNB1/GNG2 is a complex of GTP, Gi family/GNB1/GNG2/GDP
- GDP is released or formed from GTP, Gi family/GNB1/GNG2/GDP
- Polaris activates or gives rise to (+) GLI2A; GLI3
- Polaris promotes (+) embryonic digit morphogenesis (process)
- SMO activates or gives rise to (+) GLI3A
- SMO inhibits (-) GLI3
- Gi family/GTP is a complex of SMO, GTP, Gi family/GNB1/GNG2/GDP
- Gi family/GTP activates or gives rise to (+) GLI1
- SMO/beta Arrestin2 activates or gives rise to (+) GLI family-active; GLI2A; GLI1
- GSK3B activates or gives rise to (+) GLI2; GLI3
- IFT172 activates or gives rise to (+) GLI2A; GLI3
- KIF3A activates or gives rise to (+) GLI2A; GLI3
- PRKACA activates or gives rise to (+) GLI2; GLI3
- RAB23 activates or gives rise to (+) GLI3
- RAB23 inhibits (-) GLI2A
- SHH Np/Cholesterol activates or gives rise to (+) PKC delta; MAP2K1
- MAP2K1 activates or gives rise to (+) GLI2A
- PKC delta activates or gives rise to (+) GLI2A
- AKT1 activates or gives rise to (+) GLI2A
- CK1 family activates or gives rise to (+) GLI2
- GLI2 activates or gives rise to (+) GLI2R; GLI2A
- GLI2/SPOP is a complex of SPOP, GLI2
- GLI2/SPOP promotes (+) catabolic process (process)
- GLI family activates or gives rise to (+) GLI family-active
- GLI family-active promotes (+) neural tube patterning (process)
- XPO1 activates or gives rise to (+) GLI1
- beta TrCP1/SCF activates or gives rise to (+) GLI3R
- beta TrCP1/SCF ubiquitin ligase complex activates or gives rise to (+) GLI2R
- GLI2A is released or formed from SMO/beta Arrestin2, STK36, GLI2/Su(fu)
- GLI2A activates or gives rise to (+) GLI2A
- GLI2A activates transcription of (+) PTCH1; GLI1
- GLI2A promotes (+) forebrain development (process); embryonic limb morphogenesis (process)
- MIM/GLI2A is a complex of GLI2A, MTSS1
- MIM/GLI2A activates transcription of (+) FOXA2
- GLI3 activates or gives rise to (+) GLI3R; GLI3A
- GLI3A/Cbp is a complex of CREBBP, GLI3A
- GLI3A/Cbp activates transcription of (+) GLI1
- GLI3/SPOP is a complex of SPOP, GLI3
- GLI3/SPOP promotes (+) catabolic process (process)
- GLI3R inhibits (-) GLI1
- GLI3R promotes (+) embryonic limb morphogenesis (process)
- GLI2/Su(fu) is a complex of SUFU, GLI2
- SUFU is released or formed from GLI1/Su(fu), GLI2/Su(fu)
- Su(fu)/SIN3/HDAC complex is a complex of SIN3/HDAC complex, SUFU
- Su(fu)/SIN3/HDAC complex activates or gives rise to (+) GLI3
- Su(fu)/SIN3/HDAC complex inhibits (-) GLI1
- Su(fu)/PIAS1 is a complex of PIAS1, SUFU
- GLI3/Su(fu) is a complex of SUFU, GLI3
- Su(fu)/Galectin3 is a complex of Galectin3, SUFU
- GLI1 is released or formed from SMO/beta Arrestin2, STK36, GLI1/Su(fu)
- GLI1 activates or gives rise to (+) GLI1
- GLI1 activates transcription of (+) PTCH1
- GLI1 promotes (+) forebrain development (process); embryonic limb morphogenesis (process)
- MIM/GLI1 is a complex of GLI1, MTSS1
- MIM/GLI1 activates transcription of (+) FOXA2
- GLI1/Su(fu) is a complex of SUFU, GLI1

Genes (23): AKT1, CREBBP, FOXA2, GLI1, GLI2, GLI3, GNB1, GNG2, GSK3B, IFT172, KIF3A, MAP2K1, MTSS1, PIAS1, PRKACA, PTCH1, RAB23, SHH, SMO, SPOP, STK36, SUFU, XPO1

Pathway: Hedgehog signaling events mediated by Gli proteins